benzyloxyaspartate
Mus musculus, Comparative Toxicogenomics Database, MeSH C120673

Interactions in context:
- DDO protein affects the susceptibility to benzyloxyaspartate (PMID 26707656)

Effects on cell and tissue processes:
- benzyloxyaspartate results in decreased L-glutamate transmembrane transport, in Cerebral Cortex, Neurons (PMID 28470569)
- benzyloxyaspartate results in increased negative regulation of amine transport, in Cerebral Cortex, Neurons (PMID 28470569)
- [benzyloxyaspartate results in increased negative regulation of amine transport] which results in decreased import of beta-N-methylamino-L-alanine, in Cerebral Cortex, Neurons (PMID 28470569)
- [DDO protein affects the susceptibility to benzyloxyaspartate] affects the reaction [D-Aspartic Acid results in increased neuronal signal transduction], in Substantia Nigra, Dopaminergic Neurons (PMID 26707656)
